Organism: Brucella abortus (strain S19)

Sub-pathway: pyridoxine 5'-phosphate from D-erythrose 4-phosphate
Step 5 of 5: Pyridoxine 5'-phosphate synthase, gene pdxJ (BAbS19_I13120), UniProt B2S6L0, EC 2.6.99.2
  3-amino-2-oxopropyl phosphate + 1-deoxy-D-xylulose 5-phosphate = pyridoxine 5'-phosphate + phosphate + 2 H2O + H(+) [RHEA:15265]
  Location: Cytoplasm
  Evidence for the pathway: by sequence model

Pathway: pyridoxine 5'-phosphate biosynthesis (cofactor biosynthesis) in Brucella abortus (strain S19).
